monochloropropanediol
Mus musculus, Comparative Toxicogenomics Database, MeSH C585004

Monochloropropanediol results in increased expression of mRNA:
- Cat, Gss, Gstp1, Hmox1, Sod1 (PMID 32474023)

Monochloropropanediol results in increased oxidation of protein:
- Park7 (PMID 32474023)

Effects on cell and tissue processes:
- monochloropropanediol affects detection of oxidative stress, in Heart (PMID 32474023)
- monochloropropanediol results in increased detection of oxidative stress, in Kidney Cortex (PMID 32474023)
- monochloropropanediol results in increased detection of oxidative stress, in Seminiferous Tubules (PMID 32474023)
